Candidate Mus musculus genes, from OCR of the figure and alias matching: Nell2, Sp1, ras, Act1

Caption: Contribution of PTPμ and NELL2 to the ERK1/2 signaling pathway. NELL2 contributes to the activation of ERK1/2 while PTPμ inhibits its activation through dephosphorylation. In our T cell-enriched psoriatic skin substitutes, NELL2 expression was upregulated, whereas that of PTPμ was decreased, both resulting in an overactivation of the ERK1/2 signaling pathway.
Paper: Gene Profiling of a 3D Psoriatic Skin Model Enriched in T Cells: Downregulation of PTPRM Promotes Keratinocyte Proliferation through Excessive ERK1/2 Signaling. Geneviève Rioux, et al. Cells. 2022 Sep;11(18):2904. PMC9497242, F6
Pathway figure: Gene Profiling of a 3D Psoriatic Skin Model Enriched in T Cells: Downregulation of PTPRM Promotes Keratinocyte Proliferation through Excessive ERK1/2 Signaling
